senecionine
Homo sapiens, Comparative Toxicogenomics Database, MeSH C009237

Senecionine results in decreased expression of mRNA:
- ABCB11, ABCC2, ABCC3, ABCC6, ACSL3, ACSM3, ADH1A, AFF3, AGXT, ALDH8A1, BAAT, CYP2C18, CYP3A5, CYP4A11, CYP4F12, CYP7A1, CYP8B1, DPYD, EPHX2, FMO4, FMO5, GLYAT, GPHN, GSTA4, GSTT1, HNMT, KYAT1, MAOA, NEB, NNMT, PTPRD, RAPGEF4, SLC22A7, SLC22A9, SLCO1B3, SULT1E1, TENM1, TENM2, UGT2A3, VPS13B (PMID 26100227)

Senecionine results in increased expression of mRNA:
- ALDH6A1, AREG, CYP11A1, CYP1A1, CYP1A2, CYP1B1, CYP2A13, CYP2B6, CYP2E1, CYP3A4, CYP3A43, CYP3A7, CYP4F11, DHRS2, DHRS9, GEM, GLS, GNMT, GPRC5A, ISG20, MAFF, MMP1, NQO1, RRAD, SAT1, SULT1A3, TPMT, UCHL3 (PMID 26100227)
- CD47, CXCR4, ICAM1, MMP9, NOS2, THBS1, TP53 (PMID 35357534)

Senecionine metabolite results in increased expression of mRNA:
- FAS, IL11, IL1B, PTGS2 (PMID 30465738)

Senecionine results in decreased expression of protein:
- BCL2L1, PARP1 (PMID 29458164)

Senecionine results in increased activity of protein:
- CASP9 (PMID 29458164)
- HSF1 (PMID 34170685)

Senecionine results in increased expression of protein:
- H2AX (PMID 31154085)
- THBS1 (PMID 35357534)

Senecionine metabolite results in decreased expression of mRNA:
- PTGIS (PMID 30465738)

Senecionine metabolite results in decreased expression of protein:
- PTGIS (PMID 30465738)

Senecionine metabolite results in increased expression of protein:
- PTGS2 (PMID 30465738)

Interactions in context:
- senecionine results in increased activity of and results in increased cleavage of CASP3 protein (PMID 29458164)
- senecionine results in increased activity of and results in increased cleavage of CASP8 protein (PMID 29458164)
- CYP3A4 protein results in increased susceptibility to senecionine (PMID 32910235)
- senecionine promotes the reaction [Pyrrolizidine Alkaloids binds to THBS1 protein] (PMID 35357534)
- [hecogenin results in decreased activity of UGT1A4 protein] which results in decreased glycosylation of senecionine (PMID 20092275)
- UGT1A4 protein results in increased glycosylation of senecionine (PMID 20092275)

Effects on cell and tissue processes:
- senecionine results in increased apoptotic process, in Liver, Cell Line, Tumor (PMID 29458164)
- senecionine metabolite results in decreased cell growth, in Human Umbilical Vein Endothelial Cells (PMID 30465738)
- senecionine results in decreased cell growth, in Liver, Cell Line, Tumor (PMID 29458164)
- [CYP3A4 protein results in increased susceptibility to senecionine] which results in decreased cellular metabolic process, in Hep G2 Cells (PMID 32910235)
- senecionine results in decreased cellular metabolic process, in Liver, Cell Line (PMID 31154085)
- senecionine results in increased cellular response to DNA damage stimulus, in Liver, Cell Line, Tumor (PMID 29458164)
- senecionine results in increased negative regulation of cell population proliferation, in Liver, Capillaries, Endothelial Cells (PMID 35357534)
- senecionine results in increased nuclear fragmentation involved in apoptotic nuclear change, in Liver, Cell Line, Tumor (PMID 29458164)
- senecionine results in increased post-translational protein modification, in Liver, Capillaries, Endothelial Cells (PMID 35357534)
- [senecionine results in increased post-translational protein modification] which results in increased abundance of Pyrrolizidine Alkaloids, in Liver, Capillaries, Endothelial Cells (PMID 35357534)
- senecionine affects regulation of mitochondrial membrane potential, in Liver, Cell Line, Tumor (PMID 29458164)
